[(1'E)-5'-(3',3'-dimethyloxiran-2'-yl)-3'-hydroxy-3'-methylpent-1'-en-1'-yl]-quinolinone B = (1'E,3'E)-5-(3,3-dimethyloxiran-2-yl)-3-methylhexa-1,3-dienyl-quinolinone B + H2O
Rhea reaction RHEA:74507

Left side:
- [(1'E)-5'-(3',3'-dimethyloxiran-2'-yl)-3'-hydroxy-3'-methylpent-1'-en-1'-yl]-quinolinone B: CHEBI:193079; formula C27H33NO7, charge 0; SMILES COc1ccc([C@@]2(O)c3c(ccc(/C=C/C(C)(O)CCC4OC4(C)C)c3O)NC(=O)[C@@H]2OC)cc1
Right side:
- (1'E,3'E)-5-(3,3-dimethyloxiran-2-yl)-3-methylhexa-1,3-dienyl-quinolinone B: CHEBI:193561; formula C27H31NO6, charge 0; SMILES COc1ccc([C@@]2(O)c3c(ccc(/C=C/C(C)=C/CC4OC4(C)C)c3O)NC(=O)[C@@H]2OC)cc1
- H2O [water]: CHEBI:15377; formula H2O, charge 0; SMILES O
Reaction SMILES (left to right): COC1=CC=C([C@@]2(O)C3=C(C=CC(/C=C/C(C)(O)CCC4OC4(C)C)=C3O)NC(=O)[C@@H]2OC)C=C1>>COC1=CC=C([C@@]2(O)C3=C(C=CC(/C=C/C(C)=C/CC4OC4(C)C)=C3O)NC(=O)[C@@H]2OC)C=C1.[H]O[H]
Status: approved, chemically balanced.
Cross-references: MetaCyc RXN-23342

Enzymes curated in Swiss-Prot (1 proteins, 1 organisms):
- Aspergillus nidulans (strain FGSC A4 / ATCC 38163 / CBS 112.46 / NRRL 194 / M139) (Emericella nidulans): asqC, Dehydratase asqC (Q5AR46; physiological direction left-to-right; experimental; PMID:28114276)

Literature: PMID:28114276
